# Ugt1a6a, UDP glucuronosyltransferase 1 family, polypeptide A6A (Mus musculus)

Lipid-related gene in the LIPID MAPS Proteome Database (LMP002534). Gene ID 94284. UniProt Q64435.

Synonyms: UDPGT; UDPGT 1-6; UGT1-06; UGT1.6; Ugt1a6; Ugt1a7
Alternate names: UDP-glucuronosyltransferase 1-6; UDP-glucuronosyltransferase 1A6; phenol UDP-glucuronosyltransferase; UDP glycosyltransferase 1 family, polypeptide A6
Map Location: 1 D 1
EC Number: 2.4.1.17
KEGG pathways: Chemical carcinogenesis; Steroid hormone biosynthesis
GO function: glucuronosyltransferase activity (IDA)
GO process: glucuronate metabolic process (IDA)
GO component: endoplasmic reticulum (IEA); integral component of membrane (IEA); mitochondrial inner membrane (IDA)
Domains: UDP-glucuronosyl/UDP-glucosyltransferase